Curated chemical-gene interactions, Comparative Toxicogenomics Database
Organism: Homo sapiens

The compound results in increased activity of protein:
- NR1I2 (PMID 20143881)

Compound: isoxaben (MeSH C057467)
